Reaction: (4S)-4-[(11-Carboxyundecanoyl)oxy]-4-(trimethylammonio)butanoate [side 1] = (4S)-4-[(11-Carboxyundecanoyl)oxy]-4-(trimethylammonio)butanoate [side 2]
Mass and charge balanced. Transport between compartments.
Compounds:
- (4S)-4-[(11-Carboxyundecanoyl)oxy]-4-(trimethylammonio)butanoate (MNXM1363418; chebi:177729), C19H35NO6, charge 0, SMILES C[N+](C)(C)[C@H](CCC(=O)[O-])OC(=O)CCCCCCCCCCC(=O)O

The same reaction in each source database:
- BiGG: Dodecanedioyl Carnitine [extracellular] = Dodecanedioyl Carnitine [cytosol]
- BiGG: Dodecanedioyl Carnitine [model boundary] = Dodecanedioyl Carnitine [extracellular]
- BiGG: Dodecanedioyl Carnitine [cytosol] = Dodecanedioyl Carnitine [peroxisome]

Names: Excretion of Dodecanedioyl Carnitine; Exchange of Dodecanedioyl Carnitine; Transport of Dodecanedioyl Carnitine into Cytosol

Source identifiers: BiGG C12DCe, BiGG EX_c12dc_e, BiGG FAOXC12DCTc
MetaNetX MNXR154977
